A40926 biosynthetic gene cluster (DoBISCUIT) (part 1 of 3)

strain ATCC 39727

Genes, in cluster order
- A4092_00010 (A4092_00010, AJ561198 141-1, -): 
- A4092_00020 (A4092_00020, AJ561198 1207-347, -): 
- A4092_00030 (A4092_00030, AJ561198 2627-1797, -): 
- A4092_00040 (A4092_00040, AJ561198 4181-3225, -): 
- A4092_00050 (A4092_00050, AJ561198 4690-4178, -): 
- A4092_00060 (A4092_00060, AJ561198 4838-6202, +): 
- dbv1 hmo (A4092_00070, AJ561198 7342-6242, -): putative 4-hydroxymandelate oxidase. Hpg; 2.1 modification addition of extender units; EC 1.1.3.46
  PMID 12837387: The gene cluster for the biosynthesis of the glycopeptide antibiotic A40926 by nonomuraea species. (Chem Biol. , 2003) PMID 17873036: Phosphate-controlled regulator for the biosynthesis of the dalbavancin precursor A40926. (J Bacteriol. , 2007) PMID 25986904: Two Master Switch Regulators Trigger A40926 Biosynthesis in Nonomuraea sp. Strain ATCC 39727. (J Bacteriol. , 2015) Curator's comment: [PMID: 12837387](2003) Nonomuraea sp. ATCC39727由来A40926生合成gene clusterの同定論文。 A40926は半合成グリコペプチドdalbavancin (BI397 or MDL 62,397)の前駆体。 dbv ORF1: Hmo 配列解析のみ。ORF1はp-hydroxymandelate oxidase (Hmo) に、ORF2はp-hydroxymandelate synthetase (HmaS) に配列相同性があり、p-hydroxyphenylglycine (HPG)合成の際の p-hydroxyphenylpyruvate → p-hydroxyphenylglyoxylate の変換に必要とされる。 ORF1より左に並ぶORF2つはその他のglycopeptide clusters由来配列に有意な相同性を示さないため、このORFがdbv clusterの左側境界であると思われる。 ----- このORFの発現調節についての報告 [PMID: 17873036](2007) RT-PCRとその産物のシークエンスで、dbv1-dbv2が同時転写されることを確認。 リン酸による遺伝子発現への影響がRT-PCR と real-time RT-PCRで調査されている。dbv1は影響を受けない。 -- [PMID: 25986904](2015) dbv clusterにあるregulatory genes dbv3, dbv4, dbv6についての調査。 dbv3の不活化株と過剰発現株からRNAを抽出してqRT-PCR解析した結果と既に確立されているオペロン構造から、Dbv3は6つのオペロン(dbv2-dbv1, dbv14-dbv8, dbv17-dbv15, dbv21-dbv20, dbv24-dbv28, dbv30-dbv35)と4つのmonocistronic transcription units dbv4, dbv29, dbv36, dbv37のpositive regulatorとして働くことが示された。 Related Reference ACC O52792 NITE Chlor_00230 PmId PMID 11137816: Biosynthesis of L-p-hydroxyphenylglycine, a non-proteinogenic amino acid constituent of peptide antibiotics. (C
- dbv2 hmaS (A4092_00080, AJ561198 8531-7461, -): putative 4-hydroxymandelate synthase. Hpg; 2.1 modification addition of extender units; EC 1.13.11.46
  PMID 12837387: The gene cluster for the biosynthesis of the glycopeptide antibiotic A40926 by nonomuraea species. (Chem Biol. , 2003) PMID 17873036: Phosphate-controlled regulator for the biosynthesis of the dalbavancin precursor A40926. (J Bacteriol. , 2007) PMID 25986904: Two Master Switch Regulators Trigger A40926 Biosynthesis in Nonomuraea sp. Strain ATCC 39727. (J Bacteriol. , 2015) Curator's comment: [PMID: 12837387](2003) Nonomuraea sp. ATCC39727由来A40926生合成gene clusterの同定論文。 A40926は半合成グリコペプチドdalbavancin (BI397 or MDL 62,397)の前駆体。 dbv ORF2: HmaS 配列解析のみ。ORF1はp-hydroxymandelate oxidase (Hmo) に、ORF2はp-hydroxymandelate synthetase (HmaS) に配列相同性があり、p-hydroxyphenylglycine (HPG)合成の際の p-hydroxyphenylpyruvate → p-hydroxyphenylglyoxylate の変換に必要とされる。 ----- このORFの発現調節についての報告 [PMID: 17873036](2007) RT-PCRとその産物のシークエンスで、dbv1-dbv2が同時転写されることを確認。 リン酸による遺伝子発現への影響がRT-PCR と real-time RT-PCRで調査されている。dbv1は影響を受けない。 -- [PMID: 25986904](2015) dbv clusterにあるregulatory genes dbv3, dbv4, dbv6についての調査。 dbv3の不活化株と過剰発現株からRNAを抽出してqRT-PCR解析した結果と既に確立されているオペロン構造から、Dbv3は6つのオペロン(dbv2-dbv1, dbv14-dbv8, dbv17-dbv15, dbv21-dbv20, dbv24-dbv28, dbv30-dbv35)と4つのmonocistronic transcription units dbv4, dbv29, dbv36, dbv37のpositive regulatorとして働くことが示された。 Related Reference ACC O52791 NITE Chlor_00220 PmId PMID 11137816: Biosynthesis of L-p-hydroxyphenylglycine, a non-proteinogenic amino acid constituent of peptide antibiotics. (Chem Biol. , 2000) PMID 18215022: Two roads diverged: the structure of hydroxymandelate synt
- dbv3 (A4092_00090, AJ561198 11363-8760, -): LuxR family transcriptional activator. 4.1 transcriptional regulator
  PMID 12837387: The gene cluster for the biosynthesis of the glycopeptide antibiotic A40926 by nonomuraea species. (Chem Biol. , 2003) PMID 17873036: Phosphate-controlled regulator for the biosynthesis of the dalbavancin precursor A40926. (J Bacteriol. , 2007) PMID 25986904: Two Master Switch Regulators Trigger A40926 Biosynthesis in Nonomuraea sp. Strain ATCC 39727. (J Bacteriol. , 2015) Curator's comment: [PMID: 12837387](2003) Nonomuraea sp. ATCC39727由来A40926生合成gene clusterの同定論文。 A40926は半合成グリコペプチドdalbavancin (BI397 or MDL 62,397)の前駆体。 dbv ORF3: positive regulator 配列解析のみ。 --- [PMID: 17873036](2007) LuxR-like putative regulatorをコードするdbv3はmonocistronic unitとして転写される。リン酸による遺伝子発現への影響がRT-PCR と real-time RT-PCRで調査されている。dbv3は60hでリン酸による中程度のnegative効果が示された。 --- [PMID: 25986904](2015) dbv clusterにあるregulatory genes dbv3, dbv4, dbv6についての調査。 これら遺伝子の転写は、培地でのA40926検出よりずっと早くから増加される。最も増えるのはdbv4。 dbv3, dbv4, dbv6のdisruption mutantを作成。dbv3 と dbv4 の不活化はA40926産生を消失したが、dbv6の不活化では影響がなかった。 dbv3の不活化株と過剰発現株からRNAを抽出してqRT-PCR解析した結果と既に確立されているオペロン構造から、Dbv3は6つのオペロン(dbv2-dbv1, dbv14-dbv8, dbv17-dbv15, dbv21-dbv20, dbv24-dbv28, dbv30-dbv35)と4つのmonocistronic transcription units dbv4, dbv29, dbv36, dbv37のpositive regulatorとして働くことが示された。
- dbv4 (A4092_00100, AJ561198 12433-11468, -): transcriptional activator. 4.1 transcriptional regulator
  PMID 12837387: The gene cluster for the biosynthesis of the glycopeptide antibiotic A40926 by nonomuraea species. (Chem Biol. , 2003) PMID 17873036: Phosphate-controlled regulator for the biosynthesis of the dalbavancin precursor A40926. (J Bacteriol. , 2007) PMID 25986904: Two Master Switch Regulators Trigger A40926 Biosynthesis in Nonomuraea sp. Strain ATCC 39727. (J Bacteriol. , 2015) Curator's comment: [PMID: 12837387](2003) Nonomuraea sp. ATCC39727由来A40926生合成gene clusterの同定論文。 A40926は半合成グリコペプチドdalbavancin (BI397 or MDL 62,397)の前駆体。 dbv ORF4: positive regulator 配列解析のみ。 ORF4のhomologsはすべてのglycopeptide clustersに存在している。 --- [PMID: 17873036](2007) dalbavancinの前駆体であるグリコペプチドA40926の生合成gene(dbv) clusterでコードされるDbv4は、putative helix-turn-helix DNA-binding motifを示し、S. griseusにおいてstreptomycin生合成のtranscriptional activatorであるStrRと配列が似ている。 dbv14-dbv8 and dbv30-dbv35 operonsとdbv4の発現は、リン酸によってnegativeに影響されることがRT-PCR と real-time RT-PCRにより確認された。 Dbv4をN末His-tagタンパクとして発現、精製。Dbv4とDbv4 ortholog Bbrは、dbv14 and dbv30のpromotersに結合したが、dbv4の上流には結合しなかった。また、Dbv4はbal clusterにある5つのBbr binding sitesのうち2つ(bbr, oxyA)に結合した。 よって、リン酸が調節するregulator Dbv4は、A40926生合成で2つの重要なステップ(3,5-dihydroxyphenylglycine生合成とheptapeptide骨格での仕立て反応)を支配する。 --- [PMID: 25986904](2015) dbv clusterにあるregulatory genes dbv3, dbv4, dbv6についての調査。 これら遺伝子の転写は、培地でのA40926検出よりずっと早くから増加される。最も増えるのはdbv4。 dbv3, dbv4, dbv6のdisruption mutantを作成。dbv3 と dbv4 の不活化はA40926産生を消失したが、dbv6の不活化では影響がなかった。dbv4 mutantでのdbv3とdbv6の転写に変化はないが、dbv14とdbv30の転写は大きく減った(data not
- dbv5 pdh (A4092_00110, AJ561198 13385-14494, +): putative prephenate dehydrogenase. Hpg; 2.1 modification addition of extender units; EC 1.3.1.-
  PMID 12837387: The gene cluster for the biosynthesis of the glycopeptide antibiotic A40926 by nonomuraea species. (Chem Biol. , 2003) PMID 17873036: Phosphate-controlled regulator for the biosynthesis of the dalbavancin precursor A40926. (J Bacteriol. , 2007) Curator's comment: [PMID: 12837387](2003) Nonomuraea sp. ATCC39727由来A40926生合成gene clusterの同定論文。 A40926は半合成グリコペプチドdalbavancin (BI397 or MDL 62,397)の前駆体。 dbv ORF5: prephenate dehydrogenase p-hydroxyphenylglycine (HPG)合成のためのp-hydroxyphenylpyruvate供給を担うと考えられている。配列解析のみ。 --- [PMID: 17873036](2007) RT-PCRとその産物のシークエンスで、dbv5-dbv7が同時転写されることを確認。 リン酸による遺伝子発現への影響がRT-PCR と real-time RT-PCRで調査されている。dbv6は影響を受けない。 Related Reference ACC Q04983 PmId PMID 7916685: ( , ) Curator's comment: BLAST id33% Zymomonas mobilis subsp. mobilis_tyrC Protein TyrC Alternative name(s): Arogenate dehydrogenase(ADH,EC 1.3.1.43) Prephenate dehydrogenase(PDH,EC 1.3.1.12) Cyclohexadienyl dehydrogenase E.coliでtyrCを発現させ、精製し、分子量や活性など見ている。ADHとPDHの活性の割合は3:1で、これらの活性は分離できない。N末にNAD+ binding domainあり。 B. subtilisやS. cerevisiaeのPDH、E.coliやE.herbicolaのbifunctional T-proteinsとはアミノ酸配列の相同性は低い。 tyrosineによるfeedback阻害は受けない。 Family/Domain FD IPR003099 Curator's comment: [IPR003099] Prephenate dehydrogenase (Domain) Molecular Function GO:0004665 prephenate dehydrogenase (NADP+) activity GO:0008977 prephenate dehydrogenase activity
- dbv6 (A4092_00120, AJ561198 14522-15175, +): putative two-component system response regulator. 5.1 general function
  PMID 12837387: The gene cluster for the biosynthesis of the glycopeptide antibiotic A40926 by nonomuraea species. (Chem Biol. , 2003) PMID 17873036: Phosphate-controlled regulator for the biosynthesis of the dalbavancin precursor A40926. (J Bacteriol. , 2007) PMID 25986904: Two Master Switch Regulators Trigger A40926 Biosynthesis in Nonomuraea sp. Strain ATCC 39727. (J Bacteriol. , 2015) Curator's comment: [PMID: 12837387](2003) Nonomuraea sp. ATCC39727由来A40926生合成gene clusterの同定論文。 A40926は半合成グリコペプチドdalbavancin (BI397 or MDL 62,397)の前駆体。 dbv ORF6: response regulator ORF22と共にputative two-component signal transduction systemのメンバーに相当するとされているが、これら遺伝子は物理的に連結していない。 --- [PMID: 17873036](2007) RT-PCRとその産物のシークエンスで、dbv5-dbv7が同時転写されることを確認。 リン酸による遺伝子発現への影響がRT-PCR と real-time RT-PCRで調査されている。dbv6は影響を受けない。 --- [PMID: 25986904](2015) dbv clusterにあるregulatory genes dbv3, dbv4, dbv6についての調査。 これら遺伝子の転写は、培地でのA40926検出よりずっと早くから増加される。最も増えるのはdbv4。 dbv3, dbv4, dbv6のdisruption mutantを作成。dbv3 と dbv4 の不活化はA40926産生を消失したが、dbv6の不活化では影響がなく、代謝産物特性もwild株と区別がつかなかった。よってDbv6はA40926産生での役割を示さない。 Related Reference ACC P0A4I2 PmId PMID 8885276: The cutRS signal transduction system of Streptomyces lividans represses the biosynthesis of the polyketide antibiotic actinorhodin. (Mol Microbiol. , 1996) Curator's comment: BLAST id62% Streptomyces lividans_cutR Transcriptional regulatory protein CutR CutRSは移行期と静止期に転写されている。 CutR, CutSの変異体では二次代謝産物であるActinorhodinの合成が促進される。 この表現型はCutRを戻すと回復する。 S. coelicolorではCutRSはActinorhodinの合
- dbv7 vanYn (A4092_00130, AJ561198 15271-15861, +): D-alanyl-D-alanine carboxypeptidase/D-alanyl-D-alanine dipeptidase DD-carboxypeptidase/DD-dipeptidase. 4.4 resistance; EC 3.4.13.22
  PMID 12837387: The gene cluster for the biosynthesis of the glycopeptide antibiotic A40926 by nonomuraea species. (Chem Biol. , 2003) PMID 17873036: Phosphate-controlled regulator for the biosynthesis of the dalbavancin precursor A40926. (J Bacteriol. , 2007) PMID 20308385: Novel mechanism of glycopeptide resistance in the A40926 producer Nonomuraea sp. ATCC 39727. (Antimicrob Agents Chemother. , 2010) PMID 22788848: Characterization of VanYn, a novel D,D-peptidase/D,D-carboxypeptidase involved in glycopeptide antibiotic resistance in Nonomuraea sp. ATCC 39727. (FEBS J. , 2012) PMID 23497129: Streptomyces spp. as efficient expression system for a D,D-peptidase/D,D-carboxypeptidase involved in glycopeptide antibiotic resistance. (BMC Biotechnol. , 2013) PMID 24957828: Relationship between glycopeptide production and resistance in the actinomycete Nonomuraea sp. ATCC 39727. (Antimicrob Agents Chemother. , 2014) Curator's comment: [PMID: 12837387](2003) Nonomuraea sp. ATCC 39727由来A40926生合成gene clusterの同定論文。 A40926は半合成グリコペプチドdalbavancin (BI397 or MDL 62,397)の前駆体。 dbv ORF7: carboxypeptidase このORFに関しては配列解析のみ。 --- [PMID: 17873036](2007) RT-PCRとその産物のシークエンスで、dbv5-dbv7が同時転写されることを確認。 リン酸による遺伝子発現への影響がRT-PCR と real-time RT-PCRで調査されている。dbv6は影響を受けない。 --- [PMID: 20308385](2010) A40926を産生するNonomuraea sp. ATCC 39727におけるグリコペプチド耐性の調査。 Nonomuraea sp. ATCC 39727に存在するpeptidoglycan前駆体は、pentapeptideの末端D-Ala残基が除去されたtetrapeptideが優勢であり、これはdbv gene clusterにあるvanY(ORF7)のD,D-carboxypeptidase活性に基づくとされる。 van
- dbv8 (A4092_00140, AJ561198 16869-15910, -): N-acyltransferase. N-acyl-aminoglucuronic acid moiety; 3.4 other modification; EC 2.3.1.-
  PMID 12837387: The gene cluster for the biosynthesis of the glycopeptide antibiotic A40926 by nonomuraea species. (Chem Biol. , 2003) PMID 15664522: Tailoring of glycopeptide scaffolds by the acyltransferases from the teicoplanin and A-40,926 biosynthetic operons. (Chem Biol. , 2005) PMID 17873036: Phosphate-controlled regulator for the biosynthesis of the dalbavancin precursor A40926. (J Bacteriol. , 2007) PMID 25095906: Multiple complexes of long aliphatic N-acyltransferases lead to synthesis of 2,6-diacylated/2-acyl-substituted glycopeptide antibiotics, effectively killing vancomycin-resistant enterococcus. (J Am Chem Soc. , 2014) PMID 25986904: Two Master Switch Regulators Trigger A40926 Biosynthesis in Nonomuraea sp. Strain ATCC 39727. (J Bacteriol. , 2015) Curator's comment: [PMID: 12837387](2003) Nonomuraea sp. ATCC39727由来A40926生合成gene clusterの同定論文。 A40926は半合成グリコペプチドdalbavancin (BI397 or MDL 62,397)の前駆体。 dbv ORF8: unknown ORF8はこれまでのところdbv clusterに特有である。 dbv ORFs 8-10を削除したmutantから新規化合物dechloromannosyl-A40926 aglyconeが分離された。よってORF8はA40926で必須の役割をしない、もしくはglucosamine部分の修飾に必要とされる。 --- [PMID: 15664522](2005) teicoplanin Atf (tAtf) と A-40,926 Atf (aAtf) の動態と、それらのアシル鎖、グリコペプチド骨格、糖に対する基質特異性を調査している。 dbv orf 8をクローニング、E. coli発現、精製して使用している。 --- [PMID: 25095906](2014) N-acyltransferase Orf11*/Dbv8の複合体結晶構造解析。 ----- このORFの発現を調節するタンパクについての報告 [PMID: 17873036](2007) dalbavancinの前駆体であるグリコペプチドA40926の生合成gene(dbv) clusterでコードされるDbv4は、putative helix-turn-helix DNA-binding motifを示し、S. griseusにおい
- dbv9 (A4092_00150, AJ561198 18098-16872, -): glycosyltransferase UDP-N-acetyl-glucosamine transferase. Hpg4 N-acyl-aminoglucuronic acid moiety; 2.3 modification addition of sugar moiety
  PMID 12837387: The gene cluster for the biosynthesis of the glycopeptide antibiotic A40926 by nonomuraea species. (Chem Biol. , 2003) PMID 17873036: Phosphate-controlled regulator for the biosynthesis of the dalbavancin precursor A40926. (J Bacteriol. , 2007) PMID 25986904: Two Master Switch Regulators Trigger A40926 Biosynthesis in Nonomuraea sp. Strain ATCC 39727. (J Bacteriol. , 2015) Curator's comment: [PMID: 12837387](2003) Nonomuraea sp. ATCC39727由来A40926生合成gene clusterの同定論文。 A40926は半合成グリコペプチドdalbavancin (BI397 or MDL 62,397)の前駆体。 dbv ORF9: glycosyltransferase ORF9の配列は、bal and cep clustersに見られるAA4をglycosylateするGtfB glycosyltransferaseと関係が高い。 dbv ORFs 8-10を削除したmutantから新規化合物dechloromannosyl-A40926 aglyconeが分離されたので、ORF9の産物がglycosyltransferase、ORF10の産物がhalogenaseであると仮定されていた役割が確認された。 ----- dbv9発現を調節するタンパクについての報告 [PMID: 17873036](2007) dalbavancinの前駆体であるグリコペプチドA40926の生合成gene(dbv) clusterでコードされるDbv4は、putative helix-turn-helix DNA-binding motifを示し、S. griseusにおいてstreptomycin生合成のtranscriptional activatorであるStrRと配列が似ている。 dbv14-dbv8 and dbv30-dbv35 operonsとdbv4の発現は、リン酸によってnegativeに影響されることがRT-PCR と real-time RT-PCRにより確認された。 Dbv4をN末His-tagタンパクとして発現、精製。Dbv4とDbv4 ortholog Bbrは、dbv14 and dbv30のpromotersに結合したが、dbv4の上流には結合しなかった。また、Dbv4はbal clusterにある5つのBbr binding sitesのうち2つ(bbr, oxyA)に結合した。 よって、リン酸が調節するregulator Dbv4は、A40926生合成で2つの重要なステップ(3,5-dihydroxyphenylglycine生合成とheptapeptide骨格での仕立て反応)を支配する。 -- [PMID: 25986904](2015) dbv clusterにあるregulatory genes dbv3, dbv4, dbv6についての調査。 これら遺伝子の転写は
- dbv10 (A4092_00160, AJ561198 19621-18152, -): halogenase. 3.4 other modification
  PMID 12837387: The gene cluster for the biosynthesis of the glycopeptide antibiotic A40926 by nonomuraea species. (Chem Biol. , 2003) PMID 17873036: Phosphate-controlled regulator for the biosynthesis of the dalbavancin precursor A40926. (J Bacteriol. , 2007) PMID 25986904: Two Master Switch Regulators Trigger A40926 Biosynthesis in Nonomuraea sp. Strain ATCC 39727. (J Bacteriol. , 2015) Curator's comment: [PMID: 12837387](2003) Nonomuraea sp. ATCC39727由来A40926生合成gene clusterの同定論文。 A40926は半合成グリコペプチドdalbavancin (BI397 or MDL 62,397)の前駆体。 dbv ORF10: halogenase dbv ORFs 8-10を削除したmutantから新規化合物dechloromannosyl-A40926 aglyconeが分離されたので、ORF9の産物がglycosyltransferase、ORF10の産物がhalogenaseであると仮定されていた役割が確認された。この1つのhalogenaseがBhtとDpgの両方にCl原子を導入すると考えられている。 ----- このORFの発現を調節するタンパクについての報告 [PMID: 17873036](2007) dalbavancinの前駆体であるグリコペプチドA40926の生合成gene(dbv) clusterでコードされるDbv4は、putative helix-turn-helix DNA-binding motifを示し、S. griseusにおいてstreptomycin生合成のtranscriptional activatorであるStrRと配列が似ている。 dbv14-dbv8 and dbv30-dbv35 operonsとdbv4の発現は、リン酸によってnegativeに影響されることがRT-PCR と real-time RT-PCRにより確認された。 Dbv4をN末His-tagタンパクとして発現、精製。Dbv4とDbv4 ortholog Bbrは、dbv14 and dbv30のpromotersに結合したが、dbv4の上流には結合しなかった。また、Dbv4はbal clusterにある5つのBbr binding sitesのうち2つ(bbr, oxyA)に結合した。 よって、リン酸が調節するregulator Dbv4は、A40926生合成で2つの重要なステップ(3,5-dihydroxyphenylglycine生合成とheptapeptide骨格での仕立て反応)を支配する。 -- [PMID: 25986904](2015) dbv clusterにあるregulatory genes dbv3, dbv4, dbv6についての調査。 これら遺伝子の転写は、培地でのA40926検出よりずっと早くから増加される。最も増えるのはdbv4。 dbv
- dbv11 oxyC (A4092_00170, AJ561198 20907-19681, -): putative cytochrome P450. 4th cross-linking AB ring; 3.3 modification reduction
  PMID 12837387: The gene cluster for the biosynthesis of the glycopeptide antibiotic A40926 by nonomuraea species. (Chem Biol. , 2003) PMID 17873036: Phosphate-controlled regulator for the biosynthesis of the dalbavancin precursor A40926. (J Bacteriol. , 2007) PMID 25986904: Two Master Switch Regulators Trigger A40926 Biosynthesis in Nonomuraea sp. Strain ATCC 39727. (J Bacteriol. , 2015) Curator's comment: [PMID: 12837387](2003) Nonomuraea sp. ATCC39727由来A40926生合成gene clusterの同定論文。 A40926は半合成グリコペプチドdalbavancin (BI397 or MDL 62,397)の前駆体。 dbv ORF11: P450 monooxygenase 配列解析のみ。dbv ORF11はOxyCに最も関係性があり、AA5-7間の架橋形成に関与しそう。 ----- このORFの発現を調節するタンパクについての報告 [PMID: 17873036](2007) dalbavancinの前駆体であるグリコペプチドA40926の生合成gene(dbv) clusterでコードされるDbv4は、putative helix-turn-helix DNA-binding motifを示し、S. griseusにおいてstreptomycin生合成のtranscriptional activatorであるStrRと配列が似ている。 dbv14-dbv8 and dbv30-dbv35 operonsとdbv4の発現は、リン酸によってnegativeに影響されることがRT-PCR と real-time RT-PCRにより確認された。 Dbv4をN末His-tagタンパクとして発現、精製。Dbv4とDbv4 ortholog Bbrは、dbv14 and dbv30のpromotersに結合したが、dbv4の上流には結合しなかった。また、Dbv4はbal clusterにある5つのBbr binding sitesのうち2つ(bbr, oxyA)に結合した。 よって、リン酸が調節するregulator Dbv4は、A40926生合成で2つの重要なステップ(3,5-dihydroxyphenylglycine生合成とheptapeptide骨格での仕立て反応)を支配する。 -- [PMID: 25986904](2015) dbv clusterにあるregulatory genes dbv3, dbv4, dbv6についての調査。 これら遺伝子の転写は、培地でのA40926検出よりずっと早くから増加される。最も増えるのはdbv4。 dbv3, dbv4, dbv6のdisruption mutantを作成。dbv3 と dbv4 の不活化はA40926産生を消失したが、dbv6の不活化では影響がなかった。dbv4 mutantでのdbv3とdbv6の転写に変化はないが、dbv14とdbv
- dbv12 oxyB (A4092_00180, AJ561198 22221-21025, -): putative cytochrome P450. 1st cross-linking C-O-D ring; 3.3 modification reduction
  PMID 12837387: The gene cluster for the biosynthesis of the glycopeptide antibiotic A40926 by nonomuraea species. (Chem Biol. , 2003) PMID 17873036: Phosphate-controlled regulator for the biosynthesis of the dalbavancin precursor A40926. (J Bacteriol. , 2007) PMID 25986904: Two Master Switch Regulators Trigger A40926 Biosynthesis in Nonomuraea sp. Strain ATCC 39727. (J Bacteriol. , 2015) Curator's comment: [PMID: 12837387](2003) Nonomuraea sp. ATCC39727由来A40926生合成gene clusterの同定論文。 A40926は半合成グリコペプチドdalbavancin (BI397 or MDL 62,397)の前駆体。 dbv ORF12: P450 monooxygenase 配列解析のみ。dbv ORF12はOxyBに最も関係性があり、AA4-6間の架橋形成に関与しそう。 ----- このORFの発現を調節するタンパクについての報告 [PMID: 17873036](2007) dalbavancinの前駆体であるグリコペプチドA40926の生合成gene(dbv) clusterでコードされるDbv4は、putative helix-turn-helix DNA-binding motifを示し、S. griseusにおいてstreptomycin生合成のtranscriptional activatorであるStrRと配列が似ている。 dbv14-dbv8 and dbv30-dbv35 operonsとdbv4の発現は、リン酸によってnegativeに影響されることがRT-PCR と real-time RT-PCRにより確認された。 Dbv4をN末His-tagタンパクとして発現、精製。Dbv4とDbv4 ortholog Bbrは、dbv14 and dbv30のpromotersに結合したが、dbv4の上流には結合しなかった。また、Dbv4はbal clusterにある5つのBbr binding sitesのうち2つ(bbr, oxyA)に結合した。 よって、リン酸が調節するregulator Dbv4は、A40926生合成で2つの重要なステップ(3,5-dihydroxyphenylglycine生合成とheptapeptide骨格での仕立て反応)を支配する。 -- [PMID: 25986904](2015) dbv clusterにあるregulatory genes dbv3, dbv4, dbv6についての調査。 これら遺伝子の転写は、培地でのA40926検出よりずっと早くから増加される。最も増えるのはdbv4。 dbv3, dbv4, dbv6のdisruption mutantを作成。dbv3 と dbv4 の不活化はA40926産生を消失したが、dbv6の不活化では影響がなかった。dbv4 mutantでのdbv3とdbv6の転写に変化はないが、dbv14とdbv